# Probable peptidoglycan glycosyltransferase FtsW (ftsW, UniProt P0ABG4)

Organism: Escherichia coli K-12

## Transport
ditrans,octacis-undecaprenyldiphospho-N-acetyl-(N-acetylglucosaminyl)muramoyl-L-alanyl-γ-D-glutamyl-meso-2,6-diaminopimeloyl-D-alanyl-D-alanine: Cytosol => Periplasmic Space; transporter in Inner Membrane

## Reactions it takes part in
Probable peptidoglycan glycosyltransferase FtsW => Probable peptidoglycan glycosyltransferase FtsW

## Function
Peptidoglycan polymerase that is essential for cell division (Probable). Functions probably in conjunction with the penicillin-binding protein 3 (ftsI) (PubMed:9603865, PubMed:11807049). Required for localization of FtsI. Has previously been proposed to be a lipid II flippase that transports lipid-linked peptidoglycan precursors from the inner to the outer leaflet of the cytoplasmic membrane (PubMed:21386816, PubMed:24711460), but recent evidence suggests that FtsW may function as a peptidoglycan polymerase (PubMed:27643381). The identity of the lipid II flippase is still controversial with conflicting in vivo and in vitro results, but MurJ (AC P0AF16) is probably the lipid II flippase.